Organism: Pseudomonas aeruginosa PAO1
Location: Cytoplasmic
General function: regulation of transcription, DNA-templated
Specific function: sequence-specific DNA binding transcription factor activity, sequence-specific DNA binding, DNA binding

Protein: probable transcriptional regulator (PA4120)